Type: complex
Organism: Homo sapiens

Targets:
1. [this complex] up-regulates the activity of Early Endosome (complex) by relocalization. PMID 23144738
2. [this complex] up-regulates the quantity of oligopeptide (small molecule) by relocalization. PMID 25720354

Regulator: AP-3/clathrin vescicle
Identifier: SIGNOR-C250
Members: 1-phosphatidyl-1D-myo-inositol 4,5-bisphosphate, CLTA, CLTB, CLTCL1, CLTC, AP-3 complex, Neuronal AP-3